iberiotoxin
Homo sapiens, Comparative Toxicogenomics Database, MeSH C064719

Iberiotoxin results in decreased activity of protein:
- KCNMA1 (PMID 20050851)

Interactions in context:
- iberiotoxin inhibits the reaction [Cilostazol inhibits the reaction [TNF results in decreased phosphorylation of AKT1 protein]] (PMID 12807996)
- PTEN affects the reaction [iberiotoxin inhibits the reaction [Cilostazol inhibits the reaction [TNF results in decreased phosphorylation of AKT1 protein]]] (PMID 12807996)
- iberiotoxin inhibits the reaction [Cilostazol inhibits the reaction [TNF results in decreased phosphorylation of CREB1 protein]] (PMID 12807996)
- PTEN affects the reaction [iberiotoxin inhibits the reaction [Cilostazol inhibits the reaction [TNF results in decreased phosphorylation of CREB1 protein]]] (PMID 12807996)
- iberiotoxin inhibits the reaction [estradiol-bovine serum albumin results in increased activity of KCNMA1 protein] (PMID 18068743)
- iberiotoxin inhibits the reaction [Estradiol results in increased activity of KCNMA1 protein] (PMID 18068743)
- iberiotoxin inhibits the reaction [Cilostazol inhibits the reaction [TNF results in increased phosphorylation of PTEN protein]] (PMID 12807996)

Effects on cell and tissue processes:
- iberiotoxin inhibits the reaction [BMS204352 inhibits the reaction [TNF results in increased apoptotic DNA fragmentation]], in Neural Crest, Cell Line, Tumor (PMID 12807996)
- iberiotoxin inhibits the reaction [Cilostazol inhibits the reaction [TNF results in increased apoptotic DNA fragmentation]], in Neural Crest, Cell Line, Tumor (PMID 12807996)
- iberiotoxin inhibits the reaction [NS 1619 inhibits the reaction [TNF results in increased apoptotic DNA fragmentation]], in Neural Crest, Cell Line, Tumor (PMID 12807996)
- iberiotoxin inhibits the reaction [TNF results in decreased cell population proliferation], in Neurons, Cell Line (PMID 12807996)
- iberiotoxin inhibits the reaction [TNF results in decreased cell population proliferation], in Neural Crest, Cell Line, Tumor (PMID 12807996)
